N-acetylglutamate synthase, mitochondrial (gene NAGS, UniProt Q8N159, HMDBP00515, locus 17q21.31); also called Amino-acid acetyltransferase, N-acetylglutamate synthase conserved domain form, N-acetylglutamate synthase long form, N-acetylglutamate synthase short form

Organism: Homo sapiens
Type: enzyme
EC: 2.3.1.1
Location: Mitochondrion matrix
General function: Involved in N-acetyltransferase activity
Specific function: Plays a role in the regulation of ureagenesis by producing variable amounts of N-acetylglutamate (NAG), thus modulating carbamoylphosphate synthase I (CPSI) activity.
Domains: DUF619 (PF04768)

Reactions:
reaction R00259 (experimental data)

Pathways:
2-Oxocarboxylic acid metabolism (map01210); Arginine and proline metabolism (map00330); L-arginine biosynthesis

Associated metabolites:
L-Glutamic acid (PMID 17347518); N-Acetyl-L-alanine; N-Acetyl-L-glutamic acid; Acetyl-CoA; Coenzyme A; Famotidine

Gene Ontology:
Biological process: glutamate metabolic process; urea cycle; arginine biosynthetic process
Cellular component: mitochondrial matrix
Function: catalytic activity; n-acetyltransferase activity; acetyltransferase activity; acyltransferase activity; transferase activity, transferring acyl groups other than amino-acyl groups; transferase activity, transferring acyl groups; transferase activity
Molecular function: acetyl-CoA:L-glutamate N-acetyltransferase activity
Process: metabolic process; cellular metabolic process; cellular amino acid and derivative metabolic process; cellular amino acid metabolic process; glutamine family amino acid metabolic process; arginine metabolic process; arginine biosynthetic process; cellular amino acid biosynthetic process

References:
PMID 14702039, PMID 12754705, PMID 12459178, PMID 15878741